Caption: Gene, metabolite, and hormone interactome in SUN fruit. The size of the nodes represents the number of edges to that node. Blue edges represent significant positive correlations. Red edges represent significant negative correlations. Nodes represent genes, metabolites, or hormones that participate in the pathway indicated. Squares represent genes. Diamonds represent metabolites. Hormones are represented as circles. Cell pattern indicates transcription factors that regulate organ polarity and patterning. IQDs are members of the SUN family. Calcium indicates genes involved in calcium transport, binding, and proteins requiring calcium for function. Lipid indicates genes involved in lipid biosynthesis and regulation. A, Full interactome network with bundled edges. B, Subnetwork of calcium hub. BR, Genes involved in brassinosteroid homeostasis; celldiv, genes involved in cell division; GRF GIF, genes in the GRF family and GIF; TCA, enzymes that participate in the tricarboxylic acid cycle; aa, amino acid; MAX4, more axillary branching; met, metabolite.
Paper: Network Analyses Reveal Shifts in Transcript Profiles and Metabolites That Accompany the Expression of SUN and an Elongated Tomato Fruit. Josh P. Clevenger, et al. Plant Physiol. 2015 Jul;168(3):1164-1178. PMC4741315, F6
Pathway figure: Gene, metabolite, and hormone interactome in SUN fruit
